CARD9
Type: protein
Organism: Homo sapiens
Identifier: Q9H257
Protein name: Caspase recruitment domain-containing protein 9

Curated causal relations that act on it:
1. PRKCD (Protein kinase C delta type) up-regulates the activity of CARD9 by phosphorylation at Thr231 (CKVERKHtLKLRHAM).
  Evidence (PMID 22265677; Homo sapiens): Here we demonstrated that protein kinase C-delta (PKCdelta) was activated upon Dectin-1-Syk signaling, mediated phosphorylation of Card9 at Thr231, and was responsible for Card9 and Bcl10 complex assembly and canonical NF-kappaB control.
2. TRIM62 (E3 ubiquitin-protein ligase TRIM62) up-regulates the activity of CARD9 by polyubiquitination at Lys125 (LLMTEVMkLQKKVQD).
  Evidence (PMID 26488816; Homo sapiens, HEK-293 cell): We identified TRIM62 as a CARD9 binding partner and showed that TRIM62 facilitated K27-linked poly-ubiquitination of CARD9. We identified K125 as the ubiquitinated residue on CARD9 and demonstrated that this ubiquitination was essential for CARD9 activity.
3. TRIM62 (E3 ubiquitin-protein ligase TRIM62) up-regulates the activity of CARD9 by ubiquitination at Lys125 (LLMTEVMkLQKKVQD).
  Evidence (PMID 26488816; Homo sapiens): Importantly, using in vitro ubiquitination assays with purified proteins, we verified that CARD9 is directly ubiquitinated by TRIM62 at residue K125; this ubiquitination is dependent on the ligase activity of TRIM62 and does not occur in CARD9 Delta11 (XREF_FIG).
4. VHL (von Hippel-Lindau disease tumor suppressor) down-regulates the activity of CARD9 by binding.
  Evidence (PMID 17936701; Homo sapiens, HeLa cell): We found that pVHL associates with the NF-kappaB agonist Card9 but does not target Card9 for destruction. Instead, pVHL serves as an adaptor that promotes the phosphorylation of the Card9 C terminus by CK2.
5. CSNK2A1 (Casein kinase II subunit alpha) down-regulates the activity of CARD9 by phosphorylation at Thr531 (NTTGSDNtDTEGS), Thr533 (TGSDNTDtEGS).
  Evidence (PMID 17936701; Homo sapiens): PVHL serves as an adaptor that promotes the phosphorylation of the Card9 C terminus by CK2.
  Evidence (PMID 17936701; Homo sapiens, HeLa cell): PVHL Acts as an Adaptor to Promote the Inhibitory Phosphorylation of the NF-κB Agonist Card9 by CK2
6. CSNK2A1 (Casein kinase II subunit alpha) down-regulates CARD9 by phosphorylation at Thr533 (TGSDNTDtEGS), Thr531 (NTTGSDNtDTEGS).
  Evidence (PMID 17936701; Homo sapiens): Pvhl acts as an adaptor to promote the inhibitory phosphorylation of the nf-kappab agonist card9 by ck2. The card9 c terminus contains multiple serine and threonine residues that resemble ck2 phosphorylation sites. Mass spectrometry analysis of myc-card9 recovered from hela cells revealed that these sites, including t531 and t533, were phosphorylated in vivo